Alternate Carbon Metabolism in an organism that the file does not name
Subsystem of Published model iCR744, a genome-scale metabolic model of an organism that the file does not name. It holds 40 reactions and 36 genes.
The model file names no subsystems; reactions are grouped by the subsystem or pathway that their identifiers have in BiGG, VMH, KEGG or MetaCyc, so a group may be only a fragment of its pathway.

- ru5p-D <-> ara5p in the cytoplasm. arabinose-5-phosphate isomerase (EC 5.3.1.13), encoded by Rfer_4237.
- arbt6p + h2o -> g6p + hqn in the cytoplasm. Arbutin 6-phosphate glucohydrolase (EC 3.2.1.86), encoded by Rfer_1111 or Rfer_1102.
- g1p <-> g6p in the cytoplasm. phosphoglucomutase (EC 5.4.2.2, 5.4.2.5, 5.4.2.8), encoded by Rfer_1145.
- g6p + udpg -> h + tre6p + udp in the cytoplasm. alpha,alpha-trehalose-phosphate synthase (UDP-forming) (EC 2.4.1.15), encoded by Rfer_2163.
- h2o + tre6p -> pi + tre in the cytoplasm. trehalose-phosphatase (EC 3.1.3.12), encoded by Rfer_2155.
- glyald + h + nadh <-> glyc + nad in the cytoplasm. alcohol dehydrogenase (glycerol) (EC 1.1.1.21, 1.1.1.72), encoded by Rfer_0121.
- atp + glyc -> adp + glyc3p + h in the cytoplasm. glycerol kinase (EC 2.7.1.30), encoded by Rfer_3678.
- glyc3p + nadp <-> dhap + h + nadph in the cytoplasm. glycerol-3-phosphate dehydrogenase (NADP) (EC 1.1.1.94), encoded by Rfer_1313.
- fc1p <-> dhap + lald-L in the cytoplasm. L-fuculose 1-phosphate aldolase (EC 4.1.2.17), encoded by Rfer_3750.
- malt + malttr -> glc-D + maltttr in the cytoplasm. Amylomaltase (maltotriose) (EC 2.4.1.25), encoded by Rfer_2156 or Rfer_0514.
- malt + maltttr -> glc-D + maltpt in the cytoplasm. Amylomaltase (maltotetraose) (EC 2.4.1.25), encoded by Rfer_2156 or Rfer_0514.
- malt + maltpt -> glc-D + malthx in the cytoplasm. Amylomaltase (maltopentaose) (EC 2.4.1.25), encoded by Rfer_2156 or Rfer_0514.
- malt + malthx -> glc-D + malthp in the cytoplasm. Amylomaltase (maltohexaose) (EC 2.4.1.25), encoded by Rfer_2156 or Rfer_0514.
- malthp + pi <-> g1p + malthx in the cytoplasm. Maltodextrin phosphorylase (maltoheptaose) (EC 2.4.1.1), encoded by Rfer_3895.
- maltpt + pi <-> g1p + maltttr in the cytoplasm. Maltodextrin phosphorylase (maltopentaose) (EC 2.4.1.1), encoded by Rfer_3895.
- malthx + pi <-> g1p + maltpt in the cytoplasm. Maltodextrin phosphorylase (maltohexaose) (EC 2.4.1.1), encoded by Rfer_3895.
- galctn-D -> 2dh3dgal + h2o in the cytoplasm. galactonate dehydratase (EC 4.2.1.140, 4.2.1.6), encoded by Rfer_0951 or Rfer_0950.
- 2dh3dgal + atp -> 2dh3dgal6p + adp + h in the cytoplasm. 2-dehydro-3-deoxygalactonokinase (EC 2.7.1.178, 2.7.1.58), encoded by Rfer_0949.
- atp + glcn-D -> 6pgc + adp + h in the cytoplasm. gluconokinase (EC 2.7.1.12), encoded by Rfer_0956.
- h + hpyr + nadh -> glyc-R + nad in the cytoplasm. hydroxypyruvate reductase (EC 1.1.1.26, 1.1.1.29, 1.1.1.81), encoded by Rfer_3829.
- h + hpyr + nadph -> glyc-R + nadp in the cytoplasm. hydroxypyruvate reductase (EC 1.1.1, 1.1.1.79, 1.1.1.81), encoded by Rfer_3829.
- h2o + lcts -> gal + glc-D in the cytoplasm. lactase (EC 3.2.1.108, 3.2.1.23), encoded by Rfer_1113.
- 2pglyc + h2o -> glyclt + pi in the cytoplasm. phosphoglycolate phosphatase (EC 3.1.3.18), encoded by Rfer_2829 or Rfer_3611.
- glyclt + ubq8 -> glx + ubq8h2 in the cytoplasm. Glycolate oxidase, encoded by Rfer_0606 and Rfer_0481.
- glyclt + mqn8 -> glx + mql8 in the cytoplasm. Glycolate oxidase, encoded by Rfer_0606 and Rfer_0481.
- 2dmmq8 + glyclt -> 2dmmql8 + glx in the cytoplasm. Glycolate oxidase, encoded by Rfer_0606 and Rfer_0481.
- man1p <-> man6p in the cytoplasm. phosphomannomutase (EC 5.4.2.8), encoded by Rfer_2999.
- man6p <-> f6p in the cytoplasm. mannose-6-phosphate isomerase (EC 5.3.1.8), encoded by Rfer_1122.
- atp + coa + pheac -> amp + phaccoa + ppi in the cytoplasm. phenylacetate-CoA ligase (EC 6.2.1.30), encoded by Rfer_0676.
- galctr-D -> 5d4dglcr + h2o in the cytoplasm. galactarate dehydratase (EC 4.2.1.42), encoded by Rfer_1027.
- 5d4dglcr -> 2h3opp + pyr in the cytoplasm. 5-dehydro-4-deoxyglucarate aldolase (EC 4.1.2.20), encoded by Rfer_1241.
- 23dap + h2o <-> 2 nh4 + pyr in the cytoplasm. 2,3-Diaminopropionate ammonia-lyase (EC 4.3.1.15), encoded by Rfer_0159.
- mana -> 2ddglcn + h2o in the cytoplasm. D-mannonate hydrolyase (EC 4.2.1.8), encoded by Rfer_0947.
- udpg <-> udpgal in the cytoplasm. UDPglucose 4-epimerase (EC 5.1.3.2), encoded by Rfer_0713.
- atp + coa + ppa -> adp + pi + ppcoa in the cytoplasm. acetate-CoA ligase (ADP-forming) (EC 6.2.1.13), encoded by Rfer_2322.
- ppcoa + succ -> ppa + succoa in the cytoplasm. Propanoyl-CoA: succinate CoA-transferase (EC 2.8.3.1), encoded by Rfer_1216.
- succoa -> mmcoa-R in the cytoplasm. Methylmalonyl-CoA mutase (EC 5.4.99.2), encoded by Rfer_2805.
- mmcoa-R <-> mmcoa-S in the cytoplasm. methylmalonyl-CoA epimerase (EC 5.1.99.1), no gene assigned.
- mmcoa-R -> succoa in the cytoplasm. methylmalonyl-CoA mutase, encoded by Rfer_3612.
- pi + ppcoa -> coa + ppap in the cytoplasm. Phosphate acetyltransferase (EC 2.3.1.222, 2.3.1.8), encoded by Rfer_0262.